Teyorf1 (MGI:MGI:5581504)
GO-CAM causal activity model. Organism: Mus musculus.

Activities:
1. activity of Teyorf1 [no data found: GO_REF:0000015]
   part of: biological_process [GO_REF:0000015]

2. activity of Teyorf1 [no data found: GO_REF:0000015]
Other statements:
- Teyorf1 (active in cellular_component) [no data found: GO_REF:0000015]

Gene products: Teyorf1